Curated chemical-gene interactions, Comparative Toxicogenomics Database (part 1 of 7)
Organism: Mus musculus

The compound results in decreased expression of mRNA:
- Casp3 (PMID 39800278)

The compound results in increased phosphorylation of protein:
- Casp3 (PMID 39800278)

The compound results in increased expression of mRNA:
- Igf1r (PMID 39800278)

Interactions in context:
- [the compound co-treated with Cholesterol, Dietary co-treated with Dietary Sucrose co-treated with Fructose co-treated with Glucose] results in decreased expression of A2M mRNA (PMID 37567420)
- [the compound co-treated with Cholesterol, Dietary co-treated with Dietary Sucrose co-treated with Fructose co-treated with Glucose co-treated with Herbicides] results in decreased expression of ABCA17 mRNA (PMID 37567420)
- [the compound co-treated with Cholesterol, Dietary co-treated with Dietary Sucrose co-treated with Fructose co-treated with Glucose] results in increased expression of ABCA17 mRNA (PMID 37567420)
- [the compound co-treated with Cholesterol, Dietary co-treated with Dietary Sucrose co-treated with Fructose co-treated with Glucose co-treated with 2,4-Dichlorophenoxyacetic Acid] results in increased expression of ABCB4 mRNA (PMID 37567420)
- [the compound co-treated with Cholesterol, Dietary co-treated with Dietary Sucrose co-treated with Fructose co-treated with Glucose] results in increased expression of ABCD2 mRNA (PMID 37567420)
- [the compound co-treated with Cholesterol co-treated with Sucrose co-treated with Atrazine] results in increased expression of ACACA mRNA (PMID 24440342)
- [the compound co-treated with Cholesterol co-treated with Sucrose co-treated with Ethinyl Estradiol] results in increased expression of ACACA mRNA (PMID 24440342)
- Atrazine promotes the reaction [[the compound co-treated with Cholesterol co-treated with Sucrose] results in increased expression of ACADM mRNA] (PMID 24440342)
- [the compound co-treated with Cholesterol co-treated with Sucrose] results in increased expression of ACADM mRNA (PMID 24440342)
- [the compound co-treated with Cholesterol co-treated with Sucrose co-treated with Atrazine] results in increased expression of ACLY mRNA (PMID 24440342)
- [the compound co-treated with Cholesterol co-treated with Sucrose co-treated with Ethinyl Estradiol] results in increased expression of ACLY mRNA (PMID 24440342)
- [the compound co-treated with Cholesterol, Dietary co-treated with Dietary Sucrose co-treated with Fructose co-treated with Glucose co-treated with 2,4-Dichlorophenoxyacetic Acid] results in increased expression of ACOT1 mRNA (PMID 37567420)
- Atrazine promotes the reaction [[the compound co-treated with Cholesterol co-treated with Sucrose] results in increased expression of ACOX1 mRNA] (PMID 24440342)
- cypermethrin promotes the reaction [[the compound co-treated with Cholesterol co-treated with Sucrose] results in increased expression of ACOX1 mRNA] (PMID 24440342)
- Ethinyl Estradiol promotes the reaction [[the compound co-treated with Cholesterol co-treated with Sucrose] results in increased expression of ACOX1 mRNA] (PMID 24440342)
- [the compound co-treated with Cholesterol co-treated with Sucrose] results in increased expression of ACOX1 mRNA (PMID 24440342)
- [the compound co-treated with Cholesterol, Dietary co-treated with Dietary Sucrose co-treated with Fructose co-treated with Glucose co-treated with Glyphosate] results in increased expression of ACSBG1 mRNA (PMID 37567420)
- [the compound co-treated with Cholesterol, Dietary co-treated with Dietary Sucrose co-treated with Fructose co-treated with Glucose] results in decreased expression of ACSM3 mRNA (PMID 37567420)
- [the compound co-treated with Cholesterol, Dietary co-treated with Dietary Sucrose co-treated with Fructose co-treated with Glucose] results in increased expression of ACTA1 mRNA (PMID 37567420)
- [the compound co-treated with Cholesterol, Dietary co-treated with Dietary Sucrose co-treated with Fructose co-treated with Glucose co-treated with Glyphosate] results in increased expression of ADAM19 mRNA (PMID 37567420)
- [the compound co-treated with Cholesterol, Dietary co-treated with Dietary Sucrose co-treated with Fructose co-treated with Glucose co-treated with Herbicides] results in increased expression of ADAM32 mRNA (PMID 37567420)
- [the compound co-treated with Cholesterol, Dietary co-treated with Dietary Sucrose co-treated with Fructose co-treated with Glucose co-treated with Herbicides] results in decreased expression of ADAM7 mRNA (PMID 37567420)
- [the compound co-treated with Cholesterol, Dietary co-treated with Dietary Sucrose co-treated with Fructose co-treated with Glucose] results in increased expression of ADAM8 mRNA (PMID 37567420)
- [the compound co-treated with Cholesterol, Dietary co-treated with Dietary Sucrose co-treated with Fructose co-treated with Glucose] results in increased expression of ADGRA1 mRNA (PMID 37567420)
- [the compound co-treated with Cholesterol, Dietary co-treated with Dietary Sucrose co-treated with Fructose co-treated with Glucose] results in increased expression of ADGRB1 mRNA (PMID 37567420)
- [the compound co-treated with Cholesterol, Dietary co-treated with Dietary Sucrose co-treated with Fructose co-treated with Glucose] results in increased expression of ADGRE4 mRNA (PMID 37567420)
- [the compound co-treated with Cholesterol, Dietary co-treated with Dietary Sucrose co-treated with Fructose co-treated with Glucose co-treated with 2,4-Dichlorophenoxyacetic Acid] results in decreased expression of ADGRF4 mRNA (PMID 37567420)
- [the compound co-treated with Cholesterol, Dietary co-treated with Dietary Sucrose co-treated with Fructose co-treated with Glucose co-treated with Herbicides] results in increased expression of ADGRG4 mRNA (PMID 37567420)
- [the compound co-treated with Cholesterol, Dietary co-treated with Dietary Sucrose co-treated with Fructose co-treated with Glucose] results in increased expression of ADRB3 mRNA (PMID 37567420)
- [the compound co-treated with Cholesterol, Dietary co-treated with Dietary Sucrose co-treated with Fructose co-treated with Glucose co-treated with Herbicides] results in increased expression of AGBL4 mRNA (PMID 37567420)
- [the compound co-treated with Cholesterol, Dietary co-treated with Dietary Sucrose co-treated with Fructose co-treated with Glucose co-treated with Glyphosate] results in increased expression of AIF1 mRNA (PMID 37567420)
- [the compound co-treated with Cholesterol, Dietary co-treated with Dietary Sucrose co-treated with Fructose co-treated with Glucose co-treated with Herbicides] results in increased expression of AIRN mRNA (PMID 37567420)
- [the compound co-treated with Cholesterol, Dietary co-treated with Dietary Sucrose co-treated with Fructose co-treated with Glucose] results in decreased expression of AKR1C14 mRNA (PMID 37567420)
- [the compound co-treated with Cholesterol, Dietary co-treated with Dietary Sucrose co-treated with Fructose co-treated with Glucose] results in decreased expression of AKR1C18 mRNA (PMID 37567420)
- [the compound co-treated with Cholesterol, Dietary co-treated with Dietary Sucrose co-treated with Fructose co-treated with Glucose co-treated with Glyphosate] results in decreased expression of AKR1C6 mRNA (PMID 37567420)
- [the compound co-treated with Cholesterol, Dietary co-treated with Dietary Sucrose co-treated with Fructose co-treated with Glucose co-treated with 2,4-Dichlorophenoxyacetic Acid] results in increased expression of ALDH1L2 mRNA (PMID 37567420)
- [the compound co-treated with Cholesterol, Dietary co-treated with Dietary Sucrose co-treated with Fructose co-treated with Glucose co-treated with 2,4-Dichlorophenoxyacetic Acid] results in decreased expression of ALDH3B3 mRNA (PMID 37567420)
- [the compound co-treated with Cholesterol, Dietary co-treated with Dietary Sucrose co-treated with Fructose co-treated with Glucose co-treated with Herbicides] results in increased expression of ALDOA mRNA (PMID 37567420)
- [the compound co-treated with Cholesterol, Dietary co-treated with Dietary Sucrose co-treated with Fructose co-treated with Glucose] results in decreased expression of ALK mRNA (PMID 37567420)
- [the compound co-treated with Cholesterol, Dietary co-treated with Dietary Sucrose co-treated with Fructose co-treated with Glucose co-treated with 2,4-Dichlorophenoxyacetic Acid] results in decreased expression of ALPK3 mRNA (PMID 37567420)
- [the compound co-treated with Cholesterol, Dietary co-treated with Dietary Sucrose co-treated with Fructose co-treated with Glucose] results in increased expression of AMER2 mRNA (PMID 37567420)
- [the compound co-treated with Cholesterol, Dietary co-treated with Dietary Sucrose co-treated with Fructose co-treated with Glucose] results in decreased expression of ANKS1B mRNA (PMID 37567420)
- [the compound co-treated with Cholesterol, Dietary co-treated with Dietary Sucrose co-treated with Fructose co-treated with Glucose co-treated with 2,4-Dichlorophenoxyacetic Acid] results in decreased expression of AOC1 mRNA (PMID 37567420)
- [the compound co-treated with Cholesterol, Dietary co-treated with Dietary Sucrose co-treated with Fructose co-treated with Glucose] results in increased expression of AOC1 mRNA (PMID 37567420)
- [the compound co-treated with Cholesterol, Dietary co-treated with Dietary Sucrose co-treated with Fructose co-treated with Glucose co-treated with Herbicides] results in increased expression of APCS mRNA (PMID 37567420)
- [the compound co-treated with Cholesterol, Dietary co-treated with Dietary Sucrose co-treated with Fructose co-treated with Glucose] results in increased expression of APOE mRNA (PMID 37567420)
- [the compound co-treated with Cholesterol, Dietary co-treated with Dietary Sucrose co-treated with Fructose co-treated with Glucose] results in increased expression of APOL6 mRNA (PMID 37567420)
- [the compound co-treated with Cholesterol, Dietary co-treated with Dietary Sucrose co-treated with Fructose co-treated with Glucose co-treated with 2,4-Dichlorophenoxyacetic Acid] results in increased expression of APOL7E mRNA (PMID 37567420)
- [the compound co-treated with Cholesterol, Dietary co-treated with Dietary Sucrose co-treated with Fructose co-treated with Glucose] results in decreased expression of APOL7E mRNA (PMID 37567420)
- [the compound co-treated with Cholesterol, Dietary co-treated with Dietary Sucrose co-treated with Fructose co-treated with Glucose co-treated with Glyphosate] results in increased expression of APOL9A mRNA (PMID 37567420)
- [the compound co-treated with Cholesterol, Dietary co-treated with Dietary Sucrose co-treated with Fructose co-treated with Glucose co-treated with Glyphosate] results in increased expression of APOL9B mRNA (PMID 37567420)
- [the compound co-treated with Cholesterol, Dietary co-treated with Dietary Sucrose co-treated with Fructose co-treated with Glucose] results in increased expression of APOL9B mRNA (PMID 37567420)
- [the compound co-treated with Cholesterol, Dietary co-treated with Dietary Sucrose co-treated with Fructose co-treated with Glucose co-treated with Glyphosate] results in increased expression of APOO-PS mRNA (PMID 37567420)
- [the compound co-treated with Cholesterol, Dietary co-treated with Dietary Sucrose co-treated with Fructose co-treated with Glucose co-treated with Herbicides] results in decreased expression of AQP5 mRNA (PMID 37567420)
- [the compound co-treated with Cholesterol, Dietary co-treated with Dietary Sucrose co-treated with Fructose co-treated with Glucose] results in increased expression of AQP5 mRNA (PMID 37567420)
- [the compound co-treated with Cholesterol, Dietary co-treated with Dietary Sucrose co-treated with Fructose co-treated with Glucose co-treated with Herbicides] results in increased expression of AQP8 mRNA (PMID 37567420)
- [2,4-Dichlorophenoxyacetic Acid co-treated with Glyphosate co-treated with the compound co-treated with Cholesterol co-treated with Glucose co-treated with Sucrose co-treated with Fructose] results in decreased expression of AR protein (PMID 37615203)
- [the compound co-treated with Cholesterol, Dietary co-treated with Dietary Sucrose co-treated with Fructose co-treated with Glucose co-treated with Herbicides] results in increased expression of AREG mRNA (PMID 37567420)
- [the compound co-treated with Cholesterol, Dietary co-treated with Dietary Sucrose co-treated with Fructose co-treated with Glucose co-treated with Herbicides] results in increased expression of ARHGAP20OS mRNA (PMID 37567420)
- [the compound co-treated with Cholesterol, Dietary co-treated with Dietary Sucrose co-treated with Fructose co-treated with Glucose co-treated with 2,4-Dichlorophenoxyacetic Acid] results in decreased expression of ARHGAP33OS mRNA (PMID 37567420)
- [the compound co-treated with Cholesterol, Dietary co-treated with Dietary Sucrose co-treated with Fructose co-treated with Glucose] results in increased expression of ARHGAP33OS mRNA (PMID 37567420)
- [the compound co-treated with Cholesterol, Dietary co-treated with Dietary Sucrose co-treated with Fructose co-treated with Glucose co-treated with Herbicides] results in increased expression of ARL4AOS mRNA (PMID 37567420)
- [the compound co-treated with Cholesterol, Dietary co-treated with Dietary Sucrose co-treated with Fructose co-treated with Glucose co-treated with Glyphosate] results in increased expression of ARL5C mRNA (PMID 37567420)
- [the compound co-treated with Cholesterol, Dietary co-treated with Dietary Sucrose co-treated with Fructose co-treated with Glucose co-treated with Glyphosate] results in decreased expression of ARSJ mRNA (PMID 37567420)
- [the compound co-treated with Cholesterol, Dietary co-treated with Dietary Sucrose co-treated with Fructose co-treated with Glucose co-treated with 2,4-Dichlorophenoxyacetic Acid] results in increased expression of ART2B mRNA (PMID 37567420)
- [the compound co-treated with Cholesterol, Dietary co-treated with Dietary Sucrose co-treated with Fructose co-treated with Glucose] results in decreased expression of ASCL1 mRNA (PMID 37567420)
- [the compound co-treated with Cholesterol, Dietary co-treated with Dietary Sucrose co-treated with Fructose co-treated with Glucose co-treated with 2,4-Dichlorophenoxyacetic Acid] results in decreased expression of ASPG mRNA (PMID 37567420)
- [the compound co-treated with Cholesterol, Dietary co-treated with Dietary Sucrose co-treated with Fructose co-treated with Glucose co-treated with Herbicides] results in increased expression of ASPN mRNA (PMID 37567420)
- [the compound co-treated with Cholesterol, Dietary co-treated with Dietary Sucrose co-treated with Fructose co-treated with Glucose] results in increased expression of ATF3 mRNA (PMID 37567420)
- [the compound co-treated with Cholesterol, Dietary co-treated with Dietary Sucrose co-treated with Fructose co-treated with Glucose co-treated with Glyphosate] results in increased expression of B2M mRNA (PMID 37567420)
- [the compound co-treated with Cholesterol, Dietary co-treated with Dietary Sucrose co-treated with Fructose co-treated with Glucose] results in decreased expression of B3GNT6 mRNA (PMID 37567420)
- [the compound co-treated with Cholesterol, Dietary co-treated with Dietary Sucrose co-treated with Fructose co-treated with Glucose] results in decreased expression of B4GALNT4 mRNA (PMID 37567420)
- [the compound co-treated with Cholesterol, Dietary co-treated with Dietary Sucrose co-treated with Fructose co-treated with Glucose co-treated with Herbicides] results in increased expression of B9D1OS mRNA (PMID 37567420)
- [the compound co-treated with Cholesterol, Dietary co-treated with Dietary Sucrose co-treated with Fructose co-treated with Glucose co-treated with Herbicides] results in increased expression of BARX2 mRNA (PMID 37567420)
- [the compound co-treated with Cholesterol, Dietary co-treated with Dietary Sucrose co-treated with Fructose co-treated with Glucose co-treated with Glyphosate] results in increased expression of BATF2 mRNA (PMID 37567420)
- [the compound co-treated with Cholesterol, Dietary co-treated with Dietary Sucrose co-treated with Fructose co-treated with Glucose] results in decreased expression of BCAS3OS1 mRNA (PMID 37567420)
- [the compound co-treated with Cholesterol, Dietary co-treated with Dietary Sucrose co-treated with Fructose co-treated with Glucose co-treated with Glyphosate] results in decreased expression of BCL11A mRNA (PMID 37567420)
- [the compound co-treated with Cholesterol, Dietary co-treated with Dietary Sucrose co-treated with Fructose co-treated with Glucose co-treated with Glyphosate] results in increased expression of BCL2A1D mRNA (PMID 37567420)
- [the compound co-treated with Cholesterol, Dietary co-treated with Dietary Sucrose co-treated with Fructose co-treated with Glucose co-treated with Herbicides] results in increased expression of BCO1 mRNA (PMID 37567420)
- [Ethanol co-treated with High Fructose Corn Syrup co-treated with the compound] results in decreased expression of BDNF protein (PMID 37054933)
- m-trifluoromethyl-diphenyl diselenide inhibits the reaction [[Ethanol co-treated with High Fructose Corn Syrup co-treated with the compound] results in decreased expression of BDNF protein] (PMID 37054933)
- [the compound co-treated with Cholesterol, Dietary co-treated with Dietary Sucrose co-treated with Fructose co-treated with Glucose co-treated with Herbicides] results in decreased expression of BEGAIN mRNA (PMID 37567420)
- [the compound co-treated with Cholesterol, Dietary co-treated with Dietary Sucrose co-treated with Fructose co-treated with Glucose] results in increased expression of BHMT mRNA (PMID 37567420)
- [the compound co-treated with Cholesterol, Dietary co-treated with Dietary Sucrose co-treated with Fructose co-treated with Glucose co-treated with Glyphosate] results in increased expression of BMPER mRNA (PMID 37567420)
- [the compound co-treated with Cholesterol, Dietary co-treated with Dietary Sucrose co-treated with Fructose co-treated with Glucose co-treated with Glyphosate] results in increased expression of BST2 mRNA (PMID 37567420)
- [the compound co-treated with Cholesterol, Dietary co-treated with Dietary Sucrose co-treated with Fructose co-treated with Glucose] results in increased expression of BTBD17 mRNA (PMID 37567420)
- [the compound co-treated with Cholesterol, Dietary co-treated with Dietary Sucrose co-treated with Fructose co-treated with Glucose co-treated with Herbicides] results in decreased expression of C3 mRNA (PMID 37567420)
- [the compound co-treated with Cholesterol, Dietary co-treated with Dietary Sucrose co-treated with Fructose co-treated with Glucose] results in increased expression of C3 mRNA (PMID 37567420)
- [the compound co-treated with Cholesterol, Dietary co-treated with Dietary Sucrose co-treated with Fructose co-treated with Glucose co-treated with Glyphosate] results in increased expression of C4B mRNA (PMID 37567420)
- [the compound co-treated with Cholesterol, Dietary co-treated with Dietary Sucrose co-treated with Fructose co-treated with Glucose] results in increased expression of C5AR1 mRNA (PMID 37567420)
- [the compound co-treated with Cholesterol, Dietary co-treated with Dietary Sucrose co-treated with Fructose co-treated with Glucose co-treated with Glyphosate] results in decreased expression of CABP4 mRNA (PMID 37567420)
- [the compound co-treated with Cholesterol, Dietary co-treated with Dietary Sucrose co-treated with Fructose co-treated with Glucose co-treated with 2,4-Dichlorophenoxyacetic Acid] results in increased expression of CACNA1S mRNA (PMID 37567420)
- [the compound co-treated with Cholesterol, Dietary co-treated with Dietary Sucrose co-treated with Fructose co-treated with Glucose] results in increased expression of CALCA mRNA (PMID 37567420)
- [the compound co-treated with Cholesterol, Dietary co-treated with Dietary Sucrose co-treated with Fructose co-treated with Glucose co-treated with Herbicides] results in decreased expression of CAR15 mRNA (PMID 37567420)
- [the compound co-treated with Cholesterol, Dietary co-treated with Dietary Sucrose co-treated with Fructose co-treated with Glucose co-treated with Herbicides] results in increased expression of CAR3 mRNA (PMID 37567420)
- [the compound co-treated with Ethanol co-treated with High Fructose Corn Syrup] results in increased activity of CAT protein (PMID 37023972)
- m-trifluoromethyl-diphenyl diselenide inhibits the reaction [[the compound co-treated with Ethanol co-treated with High Fructose Corn Syrup] results in increased activity of CAT protein] (PMID 37023972)
- [the compound co-treated with Cholesterol, Dietary co-treated with Dietary Sucrose co-treated with Fructose co-treated with Glucose] results in decreased expression of CCDC169 mRNA (PMID 37567420)
- [the compound co-treated with Cholesterol, Dietary co-treated with Dietary Sucrose co-treated with Fructose co-treated with Glucose co-treated with Glyphosate] results in decreased expression of CCDC190 mRNA (PMID 37567420)
- [the compound co-treated with Cholesterol, Dietary co-treated with Dietary Sucrose co-treated with Fructose co-treated with Glucose co-treated with Glyphosate] results in increased expression of CCL2 mRNA (PMID 37567420)
- [the compound co-treated with Cholesterol, Dietary co-treated with Dietary Sucrose co-treated with Fructose co-treated with Glucose] results in increased expression of CCL2 mRNA (PMID 37567420)
- [the compound co-treated with Cholesterol, Dietary co-treated with Dietary Sucrose co-treated with Fructose co-treated with Glucose] results in decreased expression of CCL28 mRNA (PMID 37567420)
- [the compound co-treated with Cholesterol, Dietary co-treated with Dietary Sucrose co-treated with Fructose co-treated with Glucose] results in increased expression of CCL7 mRNA (PMID 37567420)
- [the compound co-treated with Cholesterol, Dietary co-treated with Dietary Sucrose co-treated with Fructose co-treated with Glucose] results in increased expression of CCL9 mRNA (PMID 37567420)
- [the compound co-treated with Cholesterol, Dietary co-treated with Dietary Sucrose co-treated with Fructose co-treated with Glucose co-treated with Glyphosate] results in increased expression of CCNB1 mRNA (PMID 37567420)
- [the compound co-treated with Cholesterol, Dietary co-treated with Dietary Sucrose co-treated with Fructose co-treated with Glucose co-treated with Herbicides] results in decreased expression of CCR6 mRNA (PMID 37567420)
- [the compound co-treated with Cholesterol, Dietary co-treated with Dietary Sucrose co-treated with Fructose co-treated with Glucose co-treated with Glyphosate] results in increased expression of CCR7 mRNA (PMID 37567420)
- [the compound co-treated with Cholesterol, Dietary co-treated with Dietary Sucrose co-treated with Fructose co-treated with Glucose co-treated with Glyphosate] results in increased expression of CD163 mRNA (PMID 37567420)
- [the compound co-treated with Cholesterol, Dietary co-treated with Dietary Sucrose co-treated with Fructose co-treated with Glucose co-treated with Glyphosate] results in decreased expression of CD19 mRNA (PMID 37567420)
- [the compound co-treated with Cholesterol, Dietary co-treated with Dietary Sucrose co-treated with Fructose co-treated with Glucose] results in increased expression of CD19 mRNA (PMID 37567420)
- [the compound co-treated with Cholesterol, Dietary co-treated with Dietary Sucrose co-treated with Fructose co-treated with Glucose co-treated with 2,4-Dichlorophenoxyacetic Acid] results in increased expression of CD209F mRNA (PMID 37567420)
- [the compound co-treated with Cholesterol, Dietary co-treated with Dietary Sucrose co-treated with Fructose co-treated with Glucose] results in decreased expression of CD226 mRNA (PMID 37567420)
- [the compound co-treated with Cholesterol, Dietary co-treated with Dietary Sucrose co-treated with Fructose co-treated with Glucose] results in decreased expression of CD247 mRNA (PMID 37567420)
- [the compound co-treated with Cholesterol, Dietary co-treated with Dietary Sucrose co-treated with Fructose co-treated with Glucose co-treated with Glyphosate] results in increased expression of CD300A mRNA (PMID 37567420)
- [the compound co-treated with Cholesterol, Dietary co-treated with Dietary Sucrose co-treated with Fructose co-treated with Glucose] results in increased expression of CD300LB mRNA (PMID 37567420)
- [the compound co-treated with Cholesterol, Dietary co-treated with Dietary Sucrose co-treated with Fructose co-treated with Glucose] results in decreased expression of CD3E mRNA (PMID 37567420)
- [the compound co-treated with Cholesterol, Dietary co-treated with Dietary Sucrose co-treated with Fructose co-treated with Glucose co-treated with 2,4-Dichlorophenoxyacetic Acid] results in increased expression of CD40LG mRNA (PMID 37567420)
- [the compound co-treated with Cholesterol, Dietary co-treated with Dietary Sucrose co-treated with Fructose co-treated with Glucose] results in increased expression of CD44 mRNA (PMID 37567420)
- [the compound co-treated with Cholesterol, Dietary co-treated with Dietary Sucrose co-treated with Fructose co-treated with Glucose co-treated with Glyphosate] results in increased expression of CD48 mRNA (PMID 37567420)
- [the compound co-treated with Cholesterol, Dietary co-treated with Dietary Sucrose co-treated with Fructose co-treated with Glucose co-treated with 2,4-Dichlorophenoxyacetic Acid] results in increased expression of CD5 mRNA (PMID 37567420)
- [the compound co-treated with Cholesterol, Dietary co-treated with Dietary Sucrose co-treated with Fructose co-treated with Glucose co-treated with Glyphosate] results in increased expression of CD52 mRNA (PMID 37567420)
- [the compound co-treated with Cholesterol, Dietary co-treated with Dietary Sucrose co-treated with Fructose co-treated with Glucose co-treated with Glyphosate] results in increased expression of CD6 mRNA (PMID 37567420)
- [the compound co-treated with Cholesterol, Dietary co-treated with Dietary Sucrose co-treated with Fructose co-treated with Glucose co-treated with Glyphosate] results in increased expression of CD74 mRNA (PMID 37567420)
- [the compound co-treated with Cholesterol, Dietary co-treated with Dietary Sucrose co-treated with Fructose co-treated with Glucose] results in decreased expression of CD8B1 mRNA (PMID 37567420)
- [the compound co-treated with Cholesterol, Dietary co-treated with Dietary Sucrose co-treated with Fructose co-treated with Glucose] results in decreased expression of CD96 mRNA (PMID 37567420)
- [the compound co-treated with Cholesterol, Dietary co-treated with Dietary Sucrose co-treated with Fructose co-treated with Glucose co-treated with Glyphosate] results in increased expression of CDK1 mRNA (PMID 37567420)
- [the compound co-treated with Cholesterol, Dietary co-treated with Dietary Sucrose co-treated with Fructose co-treated with Glucose co-treated with Herbicides] results in decreased expression of CDK1 mRNA (PMID 37567420)
- [the compound co-treated with Cholesterol, Dietary co-treated with Dietary Sucrose co-treated with Fructose co-treated with Glucose co-treated with Herbicides] results in decreased expression of CEACAM19 mRNA (PMID 37567420)
- [the compound co-treated with Cholesterol, Dietary co-treated with Dietary Sucrose co-treated with Fructose co-treated with Glucose co-treated with 2,4-Dichlorophenoxyacetic Acid] results in increased expression of CEACAM3 mRNA (PMID 37567420)
- [the compound co-treated with Cholesterol, Dietary co-treated with Dietary Sucrose co-treated with Fructose co-treated with Glucose co-treated with Glyphosate] results in decreased expression of CELF3 mRNA (PMID 37567420)
- [the compound co-treated with Cholesterol, Dietary co-treated with Dietary Sucrose co-treated with Fructose co-treated with Glucose] results in increased expression of CELF4 mRNA (PMID 37567420)
- [the compound co-treated with Cholesterol, Dietary co-treated with Dietary Sucrose co-treated with Fructose co-treated with Glucose co-treated with 2,4-Dichlorophenoxyacetic Acid] results in decreased expression of CELSR3 mRNA (PMID 37567420)
- [the compound co-treated with Cholesterol, Dietary co-treated with Dietary Sucrose co-treated with Fructose co-treated with Glucose] results in increased expression of CELSR3 mRNA (PMID 37567420)

Compound: lard (MeSH C029310)
